Curated chemical-gene interactions, Comparative Toxicogenomics Database
Organism: Rattus norvegicus

Interactions in context:
- the compound inhibits the reaction [Morphine results in increased expression of FOSB protein] (PMID 15899480)
- the compound inhibits the reaction [Morphine results in increased expression of GRIN1 protein] (PMID 20950603)
- the compound inhibits the reaction [Rotenone results in increased expression of IL1B protein] (PMID 30001633)
- the compound inhibits the reaction [Morphine results in increased expression of TH protein] (PMID 15541421)
- the compound inhibits the reaction [Rotenone results in increased expression of TNF protein] (PMID 30001633)

Effects on cell and tissue processes:
- the compound inhibits the reaction [Rotenone affects adult walking behavior] (PMID 30001633)
- the compound inhibits the reaction [Rotenone results in increased cell death], in Brain, Dopaminergic Neurons (PMID 30001633)
- the compound inhibits the reaction [Rotenone results in increased glial cell activation], in Brain (PMID 30001633)
- the compound inhibits the reaction [[Rotenone affects glutathione metabolic process] which results in decreased abundance of Glutathione], in Mesencephalon (PMID 30001633)
- the compound inhibits the reaction [[Rotenone affects lipid catabolic process] which results in increased abundance of Malondialdehyde], in Mesencephalon (PMID 30001633)
- the compound inhibits the reaction [Rotenone affects locomotion involved in locomotory behavior] (PMID 30001633)
- the compound inhibits the reaction [Ifosfamide results in decreased oxidative phosphorylation], in Kidney Cortex, Mitochondria (PMID 16885387)
- the compound inhibits the reaction [Rotenone results in decreased superoxide dismutase activity], in Mesencephalon (PMID 30001633)

Compound: Agmatine (MeSH D000376)
